A biochemical reaction

## Equation
Secondary-alkyl amine + NAD+ + H2O <=> Ketone + NADH + Ammonia + H+

## Compounds
  H2O (C00001, H2O)
  NAD+ (C00003, C21H28N7O14P2)
  NADH (C00004, C21H29N7O14P2)
  Ammonia (C00014, NH3)
  H+ (C00080, H)
  Ketone (C01450, COR2)
  Secondary-alkyl amine (C22522)

Name of this reaction: secondary-alkyl amine:NAD+ oxidoreductase (deaminating)
KEGG reaction R13021

## Enzymes
  secondary-alkyl amine dehydrogenase [NAD(P)+] (EC 1.4.1.28)

## Comment
  NADPH (see R13022)

## Cross-references
  RHEA: 74178
